NF1: innate immunity interactions
Curated in InnateDB. Organism: Homo sapiens.

- Complex of 18 interactors (physical association). anti tag coimmunoprecipitation, epithelial cell, embryonic kidney cell line, PMID 21903422
- NF1 interacts with IRF2 (physical association; NF1 dna). chromatin immunoprecipitation assays, monocyte, histiocytic lymphoma cell, PMID 17200120
- NF1 interacts with IRF8 (physical association; NF1 dna). chromatin immunoprecipitation assays, monocyte, histiocytic lymphoma cell, PMID 15371411; chromatin immunoprecipitation assays, monocyte, histiocytic lymphoma cell, PMID 16914719; electrophoretic mobility shift assay, monocyte, histiocytic lymphoma cell, PMID 16914719; chromatin immunoprecipitation assays, monocyte, histiocytic lymphoma cell, PMID 17200120; chromatin immunoprecipitation assays, monocyte, histiocytic lymphoma cell, PMID 19801548
- NF1 interacts with SPI1 (physical association; NF1 dna). chromatin immunoprecipitation assays, monocyte, histiocytic lymphoma cell, PMID 17200120
- NF1 physically interacts with HRAS (physical interaction). two hybrid, PMID 8628317